Reaction: 100 ATP (MNXM3) + Phosphatidyl 1D myo 4 inositol (yeast specific) (MNXM4779) = 100 ADP (MNXM40333) + 1 Phosphatidyl D myo inositol 4 5 bisphosphate (yeast specific) (MNXM91831)
Not balanced or not checked.
Compounds:
- ATP (MNXM3; chebi:30616), C10H12N5O13P3, charge -4, SMILES NC1=NC=NC2=C1N=CN2[C@@H]1O[C@H](COP(=O)([O-])OP(=O)([O-])OP(=O)([O-])[O-])[C@@H](O)[C@H]1O
- Phosphatidyl 1D myo 4 inositol (yeast specific) (MNXM4779; biggM:ptd4ino_SC)
- ADP (MNXM40333; chebi:456216), C10H12N5O10P2, charge -3, SMILES NC1=NC=NC2=C1N=CN2[C@@H]1O[C@H](COP(=O)([O-])OP(=O)([O-])[O-])[C@@H](O)[C@H]1O
- 1 Phosphatidyl D myo inositol 4 5 bisphosphate (yeast specific) (MNXM91831; biggM:ptd145bp_SC)

The same reaction in each source database:
- BiGG: ADP C10H12N5O10P2 + H+ + 0.01 1 Phosphatidyl D myo inositol 4 5 bisphosphate  yeast specific C4140H7444O1900P300 = ATP C10H12N5O13P3 + 0.01 Phosphatidyl 1D myo 4 inositol  yeast specific C4140H7544O1600P200

Names: Phosphatidylinositol 4 phosphate 5 kinase yeast specfic

Source identifiers: BiGG PI4P5K_SC
MetaNetX MNXR143286
